Organism: Listeria welshimeri serovar 6b (strain ATCC 35897 / DSM 20650 / CCUG 15529 / CIP 8149 / NCTC 11857 / SLCC 5334 / V8)

Sub-pathway: D-glyceraldehyde 3-phosphate and acetaldehyde from 2-deoxy-alpha-D-ribose 1-phosphate
Step 1 of 2: Phosphopentomutase, gene deoB (lwe1980), UniProt A0AK66, EC 5.4.2.7
  2-deoxy-alpha-D-ribose 1-phosphate = 2-deoxy-D-ribose 5-phosphate [RHEA:27658]
  alpha-D-ribose 1-phosphate = D-ribose 5-phosphate [RHEA:18793]
  Cofactors: Mn(2+)
  Location: Cytoplasm
  Evidence for the pathway: by sequence model
Step 2 of 2: Deoxyribose-phosphate aldolase, gene deoC (lwe2015), UniProt A0AKA1, EC 4.1.2.4
  2-deoxy-D-ribose 5-phosphate = D-glyceraldehyde 3-phosphate + acetaldehyde [RHEA:12821]
  Location: Cytoplasm
  Function: Catalyzes a reversible aldol reaction between acetaldehyde and D-glyceraldehyde 3-phosphate to generate 2-deoxy-D-ribose 5-phosphate.
  Evidence for the pathway: by sequence model

Pathway: 2-deoxy-D-ribose 1-phosphate degradation (carbohydrate degradation) in Listeria welshimeri serovar 6b (strain ATCC 35897 / DSM 20650 / CCUG 15529 / CIP 8149 / NCTC 11857 / SLCC 5334 / V8).
